PI3K/AKT/mTOR signalling pathway SMIs for the treatment of endometrial cancer
Small-Molecule Inhibitors (SMIs) as an Effective Therapeutic Strategy for Endometrial Cancer. Cristina Megino-Luque, et al. Cancers (Basel). 2020 Oct;12(10):2751. PMC7598629, F1

PI3K/AKT/mTOR signalling pathway SMIs for the treatment of endometrial cancer. Current SMIs under clinical investigation and their target molecules are displayed. Abbreviations: RTK, Receptor Tyrosine Kinase.
